MNXR161238: Phospholipid: diacylglycerol acyltransferase (16:1(9Z)/20:5(5Z,8Z,11Z,14Z,17Z)/20:4(5Z,8Z,11Z,14Z))

Reaction: 1,2-Diacyl-sn-glycerol(16:1(9Z)/20:5(5Z,8Z,11Z,14Z,17Z)) (MNXM1091529) + Phosphatidylethanolamine(18:0/20:4(5Z,8Z,11Z,14Z)) (MNXM1093872) = Triacylglycerol (16:1(9Z)/20:5(5Z,8Z,11Z,14Z,17Z)/20:4(5Z,8Z,11Z,14Z)) (MNXM1094209) + 1-octadecanoyl-sn-glycero-3-phosphoethanolamine (MNXM722840)
Not balanced or not checked.
Compounds:
- 1,2-Diacyl-sn-glycerol(16:1(9Z)/20:5(5Z,8Z,11Z,14Z,17Z)) (MNXM1091529; biggM:12dgr1619Z205n3)
- Phosphatidylethanolamine(18:0/20:4(5Z,8Z,11Z,14Z)) (MNXM1093872; biggM:pe180204n6)
- Triacylglycerol (16:1(9Z)/20:5(5Z,8Z,11Z,14Z,17Z)/20:4(5Z,8Z,11Z,14Z)) (MNXM1094209; biggM:tag1619Z205n3204n6)
- 1-octadecanoyl-sn-glycero-3-phosphoethanolamine (MNXM722840; chebi:75036), C23H48NO7P, charge 0, SMILES CCCCCCCCCCCCCCCCCC(=O)OC[C@@H](O)COP(=O)([O-])OCC[NH3+]

The same reaction in each source database:
- BiGG PLDAGAT_HDE_EPA_ARA_PE_12_c (Phospholipid: diacylglycerol acyltransferase (16:1(9Z)/20:5(5Z,8Z,11Z,14Z,17Z)/20:4(5Z,8Z,11Z,14Z))): 1-Acyl-sn-glycero-3-phosphoethanolamine (n-C18:0) + Triacylglycerol (16:1(9Z)/20:5(5Z,8Z,11Z,14Z,17Z)/20:4(5Z,8Z,11Z,14Z)) = 1,2-Diacyl-sn-glycerol(16:1(9Z)/20:5(5Z,8Z,11Z,14Z,17Z)) + Phosphatidylethanolamine(18:0/20:4(5Z,8Z,11Z,14Z))
